GCNT4 (Homo sapiens): relations recorded in KEGG
The pairs below are inferred automatically from reactions and complexes. Any citations are for those, not for the pair itself.

GCNT4 catalyses a step that follows the step catalysed by A4GALT; ABO; ALG13; ALG14; ALG5; B3GALNT1; B3GALT1; B3GALT2; B3GALT4; B3GALT5; B3GALT6; B3GAT2; B3GLCT; B3GNT3; B3GNT5; B3GNT6; B4GALNT1; B4GALT1; B4GALT2; B4GALT3; B4GALT4; B4GALT5; B4GALT6; B4GALT7; B4GAT1.
GCNT4 catalyses a step that follows the step catalysed by C1GALT1 [PMID 9915862, 10753916, 11677243]; CHPF2; CHSY1; CSGALNACT2; DPAGT1; DPM2; ENTPD3; EXT1; EXTL1; EXTL3; GALC; GALNT4; GBGT1; GCNT1; GCNT2; GCNT3; GLB1; GNE; GXYLT1; GYS2; LFNG; MGAT1; MGAT2; MGAT3; MGAT4B.
GCNT4 catalyses a step that follows the step catalysed by MGAT4C; MGAT5; MGAT5B; OGT; PFKP; PIGA; PIGC; PIGH; PIGP; PIGQ; PIGY; PLOD3; PNPT1; POGLUT1; POMGNT1; UCK1; UGCG; UGT1A1; UGT1A10; UGT1A3; UGT1A4; UGT1A5; UGT1A6; UGT1A7; UGT1A8.
GCNT4 catalyses a step that follows the step catalysed by UGT1A9; UGT2A1; UGT2A2; UGT2A3; UGT2B10; UGT2B11; UGT2B15; UGT2B17; UGT2B28; UGT2B4; UGT2B7; UGT8; XYLT1; XYLT2.
GCNT4 catalyses a step that precedes the step catalysed by A4GALT; ABO; AK3; ALG13; ALG14; ALG5; B3GALNT1; B3GALT4; B3GALT5; B3GLCT; B3GNT3; B3GNT5; B3GNT6; B4GALNT1; B4GALT3; B4GALT6; B4GAT1; C1GALT1; CHPF2; CHSY1; CSGALNACT2; DPAGT1; DPM2; ENTPD3; ENTPD5.
GCNT4 catalyses a step that precedes the step catalysed by EXT1; EXTL1; EXTL3; GALC; GALNT4; GBGT1; GCNT1; GCNT2; GCNT3; GLB1; GNE; GXYLT1; LFNG; MGAT1; MGAT2; MGAT3; MGAT4B; MGAT4C; MGAT5; MGAT5B; OGT; PFKP; PIGA; PIGC; PIGH.
GCNT4 catalyses a step that precedes the step catalysed by PIGP; PIGQ; PIGY; PLOD3; PNPT1; POGLUT1; POMGNT1; RRM1; UGCG; UGT1A1; UGT1A10; UGT1A3; UGT1A4; UGT1A5; UGT1A6; UGT1A7; UGT1A8; UGT1A9; UGT2A1; UGT2A2; UGT2A3; UGT2B10; UGT2B11; UGT2B15; UGT2B17.
GCNT4 catalyses a step that precedes the step catalysed by UGT2B28; UGT2B4; UGT2B7; UGT8.